Activation of transforming growth factor 1 (TGFB1) signalling in the development of DKD
Decoding diabetic kidney disease: a comprehensive review of interconnected pathways, molecular mediators, and therapeutic insights. Esienanwan Esien Efiong, et al. Diabetol Metab Syndr. 2025;17(NA). PMC12139089, F3

Activation of transforming growth factor 1 (TGF-β1) signalling in the development of DKD. Hyperglycaemia results in increased advanced glycation end products (AGEs) which bind to its receptor (RAGE), resulting in ROS generation in kidney cells. It also upregulates the transcription of the TGF-β1 gene, giving rise to TGF-β1 production. TGF-β1 interacts with key inflammatory and fibrotic pathways, including extracellular signal­ regulated kinase (ERK), p38, and the Smad cascade, to drive fibrotic gene transcription in the nucleus, promoting mesangial expansion and fibrosis. Hyperglycaemia further activates angiotensin II (Angil), which engages the Janus kinase-signal transducer and activator of transcription (JAK/STAT) pathway, further promoting epithelial-mesenchymal transition (EMT) formation and ultimately fibrosis. The mechanistic target of rapamycin (mTOR) and nuclear factor-kappa B (NF-κB) promotes ECM deposition as well through the non-Smad pathway

Possible Homo sapiens genes, matched automatically to the figure's text: TGFBI, SMAD2, SMAD3, SMAD4, STAT3, MTOR
